rifamycin SV
Homo sapiens, Comparative Toxicogenomics Database, MeSH C023808

Rifamycin SV results in decreased activity of protein:
- SLCO1B1 (PMID 15616150)
- SLCO1B3 (PMID 31364238)

Rifamycin SV affects the expression of protein:
- CRP (PMID 1568518)

Interactions in context:
- rifamycin SV inhibits the reaction [SLCO1B1 protein results in increased transport of estradiol-17 beta-glucuronide] (PMID 15616150)
- rifamycin SV inhibits the reaction [SLCO1B3 protein results in increased import of 8-sulfocholecystokinin octapeptide] (PMID 27450509)
- rifamycin SV inhibits the reaction [SLCO1B3 protein results in increased uptake of epyrifenacil metabolite] (PMID 34619012)

Effects on cell and tissue processes:
- rifamycin SV affects organic anion transport, in Caco-2 Cells (PMID 28552774)
- [rifamycin SV affects organic anion transport] which results in decreased uptake of perfluorooctanoic acid, in Caco-2 Cells (PMID 28552774)
